Receptor: IL23R+IL12RB1
Organism: Homo sapiens

Ligands in cell-cell communication lists:
1. IL12B+IL23A: listed by CellChatDB v2; IL12 signalling; secreted signaling; PMID 11114383